Organism: Homo sapiens
Source: CellChatDB complex, pathway

Members (10):
- FLT1, FLT4, KDR, NRP1, NRP2, PGF, VEGFA, VEGFB, VEGFC, VEGFD

Category: VEGF